multiple C2 and transmembrane domain-containing protein
KEGG ortholog K28058
Symbol: MCTP, FTIP

Functional classification
KEGG Orthology (KO) > Brite Hierarchies > Protein families: signaling and cellular processes > Transporters
Transporters > Other transporters > Others

Genes in model organisms
Homo sapiens (human): MCTP2, MCTP1
Mus musculus (house mouse): Mctp2, Mctp1
Drosophila melanogaster (fruit fly): Mctp
Caenorhabditis elegans (nematode): mctp-1
Arabidopsis thaliana (thale cress): AT1G04150, AT1G22610, AT1G51570, QKY, AT3G03680, AT3G57880, AT3G61300, AT3G61720, AT4G00700, AT4G11610, AT4G20080, AT5G03435, FTIP1, AT5G12970, AT5G17980, AT5G44760, AT5G48060
Rattus norvegicus (rat): Mctp2, Mctp1
Danio rerio (zebrafish): mctp1b, mctp1a, mctp2a, mctp2b
Oryza sativa japonica (Japanese rice): 4327662, 4331135, 4333597, 4337448, 4337508, FTIP7, FTIP1, 4342481, 4343239

Cross-references
TC: 9.A.57.1.5 9.A.57.1.6 9.A.57.1.7

References
Genc O et al. MCTP is an ER-resident calcium sensor that stabilizes synaptic transmission and homeostatic plasticity. Elife 6:e22904 (2017) doi:10.7554/eLife.22904
Shin OH et al. Evolutionarily conserved multiple C2 domain proteins with two transmembrane regions (MCTPs) and unusual Ca2+ binding properties. J Biol Chem 280:1641-51 (2005) doi:10.1074/jbc.M407305200
Brault ML et al. Multiple C2 domains and transmembrane region proteins (MCTPs) tether membranes at plasmodesmata. EMBO Rep 20:e47182 (2019) doi:10.15252/embr.201847182
